MDC1 (mediator of DNA-damage checkpoint 1)
Signalling relations curated in SPIKE. Organism: Homo sapiens.

Member of: Gamma H2AX - MDC1 (complex)
Upstream: ATM activates (+) MDC1 by phosphorylation [Kolas 2007, PMID 18006705]
Upstream: H2AX activates (+) MDC1 by physical interaction [Lou 2006, PMID 16427009]
Upstream: STAT1 activates (+) MDC1 by transcription regulation [Townsend 2005, PMID 15784679]
Upstream: ATR regulates (effect not stated) MDC1 by phosphorylation. Stokes et al (Comb Lab) [Stokes 2007, PMID 18077418]
Upstream: ATM regulates (effect not stated) MDC1 by phosphorylation [Matsuoka 2007, PMID 17525332]
Upstream: SP1 activates (+) MDC1 by transcription regulation [Bu 2008, PMID 18173747]
Upstream: CK2 activates (+) MDC1 by phosphorylation [Melander 2008, PMID 18411307] [Iijima 2008, PMID 18772547]
Downstream: MDC1 activates (+) TP53BP1 by physical interaction [Bekker-Jensen 2005, PMID 16009723]
Downstream: MDC1 activates (+) RNF8 by indirect [Mailand 2007, PMID 18001824]
Downstream: MDC1 activates (+) ATM by physical interaction [Lou 2006, PMID 16427009]
Downstream: MDC1 activates (+) Ubc13-Rnf8 by transcription regulation, acting on RNF8 [Harper 2007, PMID 18082599]
Interacts with: USP28 (IP) [PMID 16901786]; MRN [PMID 15279781]; SMC1A (Y2H) [PMID 17145710]; NLRP2 [PMID 12607005]; CHEK2 [PMID 12919958]; BRCA1 [PMID 12607005]; ATM (Y2H) [PMID 17145710]; H2AX [PMID 12607005]; TERF2IP (Y2H) [PMID 17145710]; RAD50 (Y2H) [PMID 17145710]; RNF8 [PMID 18001824, 18006705]; MRE11 (Y2H) [PMID 17145710]; NBN (Y2H) [PMID 17145710, 18583988]; CSNK2A1 [PMID 18583988]; TP53BP1 (Y2H) [PMID 17145710]